α-solanine/α-chaconine biosynthesis

Source: MetaCyc pathway diagram

Processes:
1. solanidine + UDP-α-D-galactose => γ-solanine + H+ + UDP
   catalysed by: solanine UDP-galactose galactosyltransferase
2. UDP-α-D-glucose + γ-solanine => UDP + 2 H+ + β-solanine
3. β-solanine + UDP-β-L-rhamnose => UDP + α-solanine
   catalysed by: glycosterol rhamnosyltransferase
4. solanidine + UDP-α-D-glucose => UDP + H+ + γ-chaconine
   catalysed by: solanidine glucosyltransferase
5. UDP-β-L-rhamnose + γ-chaconine => β-chaconine + H+ + UDP
6. β-chaconine + UDP-β-L-rhamnose => α-chaconine + H+ + UDP
   catalysed by: glycosterol rhamnosyltransferase

Identifier: PWY-5666
